(2,2,3-trimethyl-5-oxocyclopent-3-enyl)acetyl-CoA synthase
EC 6.2.1.38
Class: Ligases > Forming carbon-sulfur bonds > Acid-thiol ligases
Systematic name: [(1R)-2,2,3-trimethyl-5-oxocyclopent-3-enyl]acetate:CoA ligase (AMP-forming)
Also called: 2-oxo-Delta3-4,5,5-trimethylcyclopentenylacetyl-CoA synthetase

## Reaction
* [(1R)-2,2,3-trimethyl-5-oxocyclopent-3-enyl]acetate + ATP + CoA = AMP + diphosphate + [(1R)-2,2,3-trimethyl-5-oxocyclopent-3-enyl]acetyl-CoA

## Reactions in KEGG
* [(1R)-2,2,3-Trimethyl-5-oxocyclopent-3-enyl]acetate + ATP + CoA <=> AMP + Diphosphate + [(1R)-2,2,3-Trimethyl-5-oxocyclopent-3-enyl]acetyl-CoA (R10003)

## Substrates
* [(1R)-2,2,3-trimethyl-5-oxocyclopent-3-enyl]acetate; ATP; CoA

## Products
* AMP; diphosphate; [(1R)-2,2,3-trimethyl-5-oxocyclopent-3-enyl]acetyl-CoA

## Pathways
* Pinene, camphor and geraniol degradation (map00907)
* Microbial metabolism in diverse environments (map01120)

## Comment
* Isolated from Pseudomonas putida. Forms part of the pathway of camphor catabolism.

## History
* EC 6.2.1.38 created 2012

## References
* Ougham HJ et al. Camphor revisited: involvement of a unique monooxygenase in metabolism of 2-oxo-delta 3-4,5,5-trimethylcyclopentenylacetic acid by Pseudomonas putida. J Bacteriol 153:140-52 (1983) PMID:6848481
